Reaction: diphosphate + an L-valyl-[tRNAVal] + AMP = L-valine + ATP + a tRNAVal
Not balanced or not checked.
Compounds:
- diphosphate (MNXM11; chebi:33019), HO7P2, charge -3, SMILES [H]OP(=O)([O-])OP(=O)([O-])[O-]
- an L-valyl-[tRNAVal] (MNXM167419; metacycM:Charged-VAL-tRNAs), C33H44N12O22P3*, charge -2, SMILES [*]OP(=O)([O-])OC[C@H]1O[C@@H](N2C=CC(N)=NC2=O)[C@H](O)[C@@H]1OP(=O)([O-])OC[C@H]1O[C@@H](N2C=CC(N)=NC2=O)[C@H](O)[C@@H]1OP(=O)([O-])OC[C@H]1O[C@@H](N2C=NC3=C(N)N=CN=C32)[C@H](OC(=O)[C@@H]([NH3+])C(C)C)[C@@H]1O
- AMP (MNXM728294; chebi:456215), C10H12N5O7P, charge -2, SMILES NC1=NC=NC2=C1N=CN2[C@@H]1O[C@H](COP(=O)([O-])[O-])[C@@H](O)[C@H]1O
- L-valine (MNXM199; chebi:57762), C5H11NO2, charge 0, SMILES CC(C)[C@H]([NH3+])C(=O)[O-]
- ATP (MNXM3; chebi:30616), C10H12N5O13P3, charge -4, SMILES NC1=NC=NC2=C1N=CN2[C@@H]1O[C@H](COP(=O)([O-])OP(=O)([O-])OP(=O)([O-])[O-])[C@@H](O)[C@H]1O
- a tRNAVal (MNXM90885; metacycM:VAL-tRNAs), C28H34N11O21P3*, charge -3, SMILES [*]OP(=O)([O-])OC[C@H]1O[C@@H](N2C=CC(N)=NC2=O)[C@H](O)[C@@H]1OP(=O)([O-])OC[C@H]1O[C@@H](N2C=CC(N)=NC2=O)[C@H](O)[C@@H]1OP(=O)([O-])OC[C@H]1O[C@@H](N2C=NC3=C(N)N=CN=C32)[C@H](O)[C@@H]1O

The same reaction in each source database:
- MetaCyc: a tRNAVal + L-valine + ATP => an L-valyl-[tRNAVal] + diphosphate + AMP
- ModelSEED: ATP + L-Valine + VAL-tRNAs = PPi + AMP + H+ + Charged-VAL-tRNAs

Names: valine translase; L-valine:tRNAVal ligase (AMP-forming); VALINE--TRNA-LIGASE-RXN.c; valine transfer ribonucleate ligase; valine-tRNA ligase; valyl-tRNA synthetase; valyl-transfer RNA synthetase; valyl-transfer ribonucleate synthetase; valyl-transfer ribonucleic acid synthetase; valine--tRNA ligase
EC numbers: 6.1.1.9 (valine--tRNA ligase)
Source identifiers: MetaCyc VALINE--TRNA-LIGASE-RXN, ModelSEED rxn27438
MetaNetX MNXR124096
